Relations between molecules in a Homo sapiens pathway from PathBank.
Pathway Commons derived these pairs by rule from the database's reactions. Any PMIDs belong to those reactions, and may not test the pair.

- histamine affects HRH1 [PMID 2419744, 11238657, 12147327, 16354729, 18360087, 23333628].
- 1-phosphatidyl-1D-myo-inositol 4,5-bisphosphate is consumed under control of PLCB1 [PMID 11672421, 11752597, 15219998, 15343367, 17376402].
- 1-phosphatidyl-1D-myo-inositol 4,5-bisphosphate is used to produce 1D-myo-inositol 1,4,5-trisphosphate [PMID 7486687, 10579907, 11399424, 11672421, 11752597, 13678960 and 5 more]; 1,2-diacyl-sn-glycerol.
- PLCB1 controls production of 1D-myo-inositol 1,4,5-trisphosphate [PMID 1319997, 1328213, 1708307, 2558572, 3144974, 7683662 and 35 more]; 1,2-diacyl-sn-glycerol [PMID 1333955, 1374290, 1376928, 1599430, 1644792, 1705565 and 20 more].
- ITPR1 controls transport of the chemical calcium(2+) [PMID 1693919, 11413485, 12471263, 15545263, 16920709, 17429043 and 5 more].
- Found in complexes with one another: GNAQ, GNB1, GNG2, HRH1 [PMID 7972043, 9238069, 10518015, 15004227, 15782186, 16099817 and 3 more].
- GNAQ interacts with PLCB1 [PMID 11753430, 12193606, 16754659].
- NFKB1 interacts with PRKCB.

Genes (8): GNAQ, GNB1, GNG2, HRH1, ITPR1, NFKB1, PLCB1, PRKCB
Small molecules (5): 1,2-diacyl-sn-glycerol; 1-phosphatidyl-1D-myo-inositol 4,5-bisphosphate; 1D-myo-inositol 1,4,5-trisphosphate; calcium(2+); histamine

Pathway: Clemastine H1-Antihistamine Action